Ginsenoside Rh2 reduces depression in offspring of mice with maternal toxoplasma infection during pregnancy by inhibiting microglial activation via the HMGB1/TLR4/NFKB signaling pathway
Ginsenoside Rh2 reduces depression in offspring of mice with maternal toxoplasma infection during pregnancy by inhibiting microglial activation via the HMGB1/TLR4/NF-κB signaling pathway. Xiang Xu, et al. J Ginseng Res. 2022 Jan;46(1):62-70. PMC8753429, GA1

Figure

Candidate Homo sapiens genes, from OCR of the figure and alias matching: MICE, HMGB1, TNF, IDO1, TLR4, NFKB1, NOS2, ISYNA1
